Pathway figure: TRALI‐targeting therapies
Paper: Transfusion‐Related Acute Lung Injury: from Mechanistic Insights to Therapeutic Strategies. Xiaobin Fang, et al. Adv Sci (Weinh). 2025 Mar;12(11). PMC11923913, F6
Text mining of the figure suggests these Homo sapiens genes: MR1, TLR4, HMGB1, CD40, CXCR4, MTOR

Caption: Potential TRALI‐targeting therapies. Potential targeting therapies for TRALI, including: a) Blood component filtration; b) Targeting inflammatory pathways, including HMGB1/RIP3 and CD40/CD40L signaling pathways; c) Targeting neutrophil functions, including the CXCR4/PI3K/Akt pathway, FcγRIIa signaling, IL‐8 and its receptors, neutrophil extracellular traps, and blood platelets; d) Targeting vascular functions, including the Slit2/Robo4 signaling pathway and ion channels; e) Emerging strategies, including reactive oxygen species (ROS), osteopontin, and intravenous immunoglobulin (IVIG)
